Curated chemical-gene interactions, Comparative Toxicogenomics Database
Organism: Sus scrofa

Effects on cell and tissue processes:
- [TG protein co-treated with incomplete Freund's adjuvant co-treated with the compound] results in increased astrocyte activation, in Frontal Lobe (PMID 30373627)
- [TG protein co-treated with incomplete Freund's adjuvant co-treated with the compound] results in increased behavioral fear response (PMID 30373627)
- [TG protein co-treated with incomplete Freund's adjuvant co-treated with the compound] results in increased leukocyte migration involved in immune response, in Thyroid Gland, Monocytes (PMID 30373627)
- [TG protein co-treated with incomplete Freund's adjuvant co-treated with the compound] results in increased microglial cell activation, in Frontal Lobe (PMID 30373627)
- [TG protein co-treated with incomplete Freund's adjuvant co-treated with the compound] results in decreased serotonin biosynthetic process, in Frontal Lobe (PMID 30373627)

Compound: Freund's Adjuvant (MeSH D005620)
